The Mitochondrial Fission Factor (MFF) Family (TC 8.A.166)

Transporter Classification Database family. Class 8: Accessory Factors Involved in Transport; subclass 8.A: Auxiliary transport proteins. 12 transport systems.

8.A.166.1.1  Mitochondrial Fission Factor, MFF-1 of 158 aas and 1 or 2 C-terminal TMSs. See the family description for details and references.
Example: MFF1 of Caenorhabditis elegans
Protein: mff-1 (Q19343) - Mitochondrial Fission Factor - Caenorhabditis elegans - 2 TMS

8.A.166.1.2  Miltochondrial fission factor, MFF-2, of 161 aas and 1 C-terminal TMS. See family description of details and references.
Example: MTT2 of Caenorhabditis elegans
Protein: mff-2 (P91344) - Mitochondrial Fission Factor - Caenorhabditis elegans - 1 TMS - Membrane / Single-pass type IV membrane protein

8.A.166.1.3  Transport and Golgi organization protein 11, TGOP11, of 227 aas and 1 C-terminal TMS.
Example: TGOP11 of Apis cerana cerana
Protein: PBC25928 - PBC25928.1 Transport and Golgi organization protein - Apis cerana cerana

8.A.166.1.4  Mitochondrial fission factor isoform X8 of 231 aas with 1 C-terminal TMS.
Example: MFFX8 of Columba livia (rock pigeon)
Protein: XP_021147797.1 - mitochondrial fission factor isoform X8 - Columba livia - 1 TMS

8.A.166.1.5  Mitochondrial fission factor isoform b of 291 aas and 1 C-terminal TMS.
Example: MFFb of Homo sapiens
Protein: NP_001263991.1 - mitochondrial fission factor isoform b - Homo sapiens - 1 TMS

8.A.166.1.6  Uncharacterized fetal and adult testis-expressed transcript protein of 183 aas and 1 C-termnal TM
Example: UP of Homo sapiens
Protein: NP_149076.1 - fetal and adult testis-expressed transcript protein - Homo sapiens - 1 TMS

8.A.166.1.7  Uncharacterized protein of 209 aas and 1 C-terminal TMS
Example: UP of Schistosoma japonicum
Protein: AAW26512.1 - SJCHGC03988 protein - Schistosoma japonicum - 1 TMS

8.A.166.1.8  Mitochondrial fission factor of 338 aas and 2 TMSs, N- and C-terminal.
Example: MFF of Anguilla anguilla (European eel)
Protein: XP_035288947.1 - mitochondrial fission factor - Anguilla anguilla - 2 TMS

8.A.166.1.9  Mitochondrial fission factor of 234 aas and 1 C-terminal TMS.
Example: MFF of Nematostella vectensis (starlet sea anemone)
Protein: XP_001628355.1 - mitochondrial fission factor - Nematostella vectensis - 1 TMS

8.A.166.1.10  Uncharacterized protein of 247 aas and 2 C-terminal TMSs.
Example: UP of Schistocephalus solidus
Protein: VDL89025.1 - unnamed protein product - Schistocephalus solidus - 2 TMS

8.A.166.1.11  Uncharacterized protein of 195 aas and 1 C-terminal TMS
Example: UP of Rotaria magnacalcarata
Protein: CAF2143533.1 - unnamed protein product - Rotaria magnacalcarata - 1 TMS

8.A.166.1.12  Uncharacterized protein of 242 aas and 1 C-terminal TMS.
Example: UP of Dendronephthya gigantea
Protein: XP_028411903.1 - uncharacterized protein LOC114534631 - Dendronephthya gigantea - 1 TMS